MNXR162240: Phospholipase D (18:1(9Z)/16:1(9Z)) (phosphatidylethanolamine)

Reaction: Phosphatidylethanolamine(18:1(9Z)/16:1(9Z)) + H2O = 1-(9Z)-octadecenoyl,2-(9Z)-hexadecenoyl-sn-glycerol 3-phosphate + ethanolamine
Not balanced or not checked.
Compounds:
- Phosphatidylethanolamine(18:1(9Z)/16:1(9Z)) (MNXM1093877; biggM:pe1819Z1619Z)
- H2O (WATER; mnx:WATER), H2O, charge 0, SMILES [H]O[H]
- 1-(9Z)-octadecenoyl,2-(9Z)-hexadecenoyl-sn-glycerol 3-phosphate (MNXM147356; biggM:pa1819Z1619Z)
- ethanolamine (MNXM218; chebi:57603), C2H8NO, charge 1, SMILES [NH3+]CCO

The same reaction in each source database:
- BiGG PLDPE_OLE_HDE_c (Phospholipase D (18:1(9Z)/16:1(9Z)) (phosphatidylethanolamine)): Ethanolamine + H+ + 1-(9Z)-octadecenoyl,2-(9Z)-hexadecenoyl-sn-glycerol 3-phosphate = H2O H2O + Phosphatidylethanolamine(18:1(9Z)/16:1(9Z))
